Abhd6: innate immunity interactions
Curated in InnateDB. Organism: Mus musculus.

Zfp322a interacts with Abhd6 (physical association; Abhd6 dna). chromatin immunoprecipitation array, embryonic stem cell line, PMID 24550733